Caption: Mitochondrial Dysfunction and Inflammation in Traumatic Brain Injury (TBI). Mitochondrial-Driven Inflammation and NF-κB Signaling Pathways Mediating NLRP3 Inflammasome Activation in TBI. (A) Post-traumatic brain injury (TBI) inflammatory responses begin with blood-brain barrier (BBB) disruption, facilitating the infiltration of immune cells into the brain. Damaged neurons release damage-associated molecular patterns (DAMPs), which are detected by microglia and astrocytes, triggering an inflammatory cascade. Microglia adopt a pro-inflammatory M1 phenotype, releasing cytokines such as interleukin-1β (IL-1β) and tumor necrosis factor-alpha (TNF-α), which stimulate astrocytes to produce additional cytokines and chemokines, further intensifying inflammation. Mitochondrial damage-associated molecular patterns (mtDAMPs) exacerbate the response, activating microglia to produce reactive oxygen species (ROS) and engage in chronic maladaptive activation, causing neuronal damage. Reactive astrocytes lose their neuroprotective functions, including glutamate buffering and neuronal energy support, and instead release inflammatory mediators such as IL-1α, CXCL10, and complement protein C3. The crosstalk between reactive microglia and astrocytes amplifies inflammation, impairs synaptic repair, and worsens neuronal injury, driving neurotoxicity progression in TBI. (B) DAMPs and cytokines activate Toll-like receptors (TLRs) and cytokine receptors, leading to the activation of the NF-κB signaling pathway. NF-κB translocates into the nucleus to promote the transcription of pro-inflammatory genes and components of the NLRP3 inflammasome. Activation of the NLRP3 inflammasome leads to the cleavage of pro-caspase-1 into active caspase-1, which processes pro-IL-1β into its mature form. These inflammatory cytokines, alongside mitochondrial ROS, sustain neuroinflammation and exacerbate neuronal damage. Additionally, mitochondrial outer membrane permeabilization (MOMP) releases cytochrome c into the cytosol, linking mitochondrial dysfunction to apoptosis via caspase-9 and caspase-3 activation. Caspase-3 also contributes to pyroptotic cell death through gasdermin D (GSDMD), releasing further DAMPs and perpetuating the inflammatory response (See text for abbreviations). This figure is created with BioRender.com
Paper: Mitochondrial-targeted therapies in traumatic brain injury: From bench to bedside. Sidra Tabassum, et al. Neurotherapeutics. 2025 Jan;22(1). PMC11840356, F2
Pathway figure: Mitochondrial Dysfunction and Inflammation in Traumatic Brain Injury (TBI)
